Organism: Homo sapiens
Source: OmniPath curated transcription factor targets

Targets, with the resources that list them (1):
- NOTCH1 (notch receptor 1): KEGG

Transcription factor: FLT4 (fms related receptor tyrosine kinase 4)
